Enzymatic reactions and assays
Glycerate 2-Kinase of Thermotoga maritima and Genomic Reconstruction of Related Metabolic Pathways  . Chen Yang, et al. J Bacteriol. 2008 Mar;190(5):1773-1782. PMC2258669, F3

Enzymatic reactions and assays. (A) Coupled assays were used to establish the reaction specificity of d-glycerate phosphorylation by TM1585: (i) detection of 2PG was monitored at 340 nm by coupling to NADH oxidation via three consecutive reactions catalyzed by ENO, PYK, and lactate dehydrogenase (LDH); (ii) no indication of 3PG formation was obtained in the alternative assay with the addition of PGK and glyceraldehyde-3-phosphate dehydrogenase (GAPDH). (B) Biochemical transformations in the T. maritima serine degradation pathway and the assays used to assess the enzymatic activities of GK-II (TM1585) and of the two additional enzymes, SAT (TM1400) and HPR (TM1401).

Text mining of the figure suggests these Homo sapiens genes: CP, SAMD9L, GAPDH, HPR, GK2
